Possible Homo sapiens genes, matched automatically to the figure's text: GIP, RPE, TKT, UBR5, EDA, FBP1, RASA1, RASA4, RPIA, PLK3, ENO2, ENO3, ENO1, ENO4, PAEP

Caption: Metabolite concentrations in (A) glycogen metabolism, the OPP pathway, the ED pathway, glucosylglycerol synthesis, the Calvin cycle, and glycolysis/gluconeogenesis, and (B) the TCA cycle, the urea cycle, and polyamine synthesis of Synechococcus sp. PCC 7002 cells cultivated in different media: without NaCl (control; open squares), with 0.5 M NaCl (filled circles), and with 1 M NaCl (open circles). The gene names given in , , and are shown for each reaction. Error bars indicate SD of three replicate experiments. Abbreviations: AceCoA, acetyl-CoA; ADP-Glc, ADP-glucose; BPGA, 1,3-bisphosphoglycerate; Carbamoyl-P, carbamoyl phosphate; DHAP, dihydroxyacetone phosphate; E4P, erythrose-4-phosphate; FBP, fructose-1,6-bisphosphate; F6P, fructose-6-phosphate; GAP, glyceraldehyde-3-phosphate; G1P, glucose-1-phosphate; G6P, glucose-6-phosphate; GGol, glucosylglycerol; GGolP, glucosylglycerol 3-phosphate; Gol3P, glycerol 3-phosphate; KDPG, 2-keto-3-deoxy-6-phosphogluconate; 2KG, 2-ketoglutarate; OAA, oxaloacetate; PEP, phosphoenolpyruvate; 6PG, 6-phosphogluconate; 2PGA, 2-phosphoglycerate; 3PGA, 3-phosphoglycerate; R5P, ribose-5-phosphate; Ru5P, ribulose-5-phosphate; RuBP, ribulose-1,5-bisphosphate; S7P, sedoheptulose-7-phosphate; SAM, S-adenosylmethionine; SBP, sedoheptulose-1,7-bisphosphate; Suc, succinate; Suc6P, Sucrose-6-phosphate; Xu5P, xylulose-5-phosphate.
Paper: Short-Term Temporal Metabolic Behavior in Halophilic Cyanobacterium Synechococcus sp. Strain PCC 7002 after Salt Shock. Shimpei Aikawa, et al. Metabolites. 2019 Dec;9(12):297. PMC6950573, F2a
Pathway figure: Short-Term Temporal Metabolic Behavior in Halophilic Cyanobacterium Synechococcus sp. Strain PCC 7002 after Salt Shock
